Phosphacan mouse PMID:22728091
GO-CAM causal activity model. Organism: Mus musculus.
Gene products: Pomgnt1, Ptprz1

Activities:
1. activity of Pomgnt1 [PMID 22728091]
   is causally upstream of or within step 2 (glycoprotein biosynthetic process) [PMID 22728091]
2. glycoprotein biosynthetic process
   input: Ptprz1 [PMID 22728091]